MNXR159222: Lysophospholipase(C18:w)

Reaction: Lysophosphatidyl choline(plasmodium,C18:2) (MNXM1093304) + H2O (WATER) = (9Z,12Z)-octadecadienoate (MNXM1108069) + sn-glycerol 3-phosphocholine (MNXM1369256)
Not balanced or not checked.
Compounds:
- Lysophosphatidyl choline(plasmodium,C18:2) (MNXM1093304; biggM:lpchol_pf_18_2)
- H2O (WATER; mnx:WATER), H2O, charge 0, SMILES [H]O[H]
- (9Z,12Z)-octadecadienoate (MNXM1108069; chebi:30245), C18H31O2, charge -1, SMILES CCCCC/C=C\C/C=C\CCCCCCCC(=O)[O-]
- sn-glycerol 3-phosphocholine (MNXM1369256; chebi:16870), C8H20NO6P, charge 0, SMILES C[N+](C)(C)CCOP(=O)([O-])OC[C@H](O)CO

The same reaction in each source database:
- BiGG LPASE_18_4 (Lysophospholipase(C18:w)): Sn-Glycero-3-phosphocholine + H+ + Linoleic acid (all cis C18:2) n-6 = H2O H2O + Lysophosphatidyl choline(plasmodium,C18:2)
